Organism: Acinetobacter baumannii (strain AB307-0294)

Sub-pathway: 2,5-dioxopentanoate from D-glucarate
Step 2 of 2: Probable 5-dehydro-4-deoxyglucarate dehydratase, gene ABBFA_002443, UniProt B7GX14, EC 4.2.1.41
  5-dehydro-4-deoxy-D-glucarate + H(+) = 2,5-dioxopentanoate + CO2 + H2O [RHEA:24608]
  Evidence for the pathway: by sequence model

Pathway: D-glucarate degradation (carbohydrate acid metabolism) in Acinetobacter baumannii (strain AB307-0294).
